Organism: Homo sapiens
Assembly: Heterotrimer

Components:
1. IL4 (Interleukin-4, UniProt P05112), 1 copy
2. IL4R (Interleukin-4 receptor subunit alpha, UniProt P24394), 1 copy
3. IL2RG (Cytokine receptor common subunit gamma, UniProt P31785), 1 copy

Disease: IL4 plays a neuroprotective role in ischemia and reperfusion injury. Neuronal IL4 has been shown to be actively involved in promoting recovery of brain injury after a stroke [EFO:0000712], a condition characterized by the sudden, non-convulsive loss of neurological function due to brain ischemia or intracranial hemorrhages.; Implicated in severe combined immunodeficiency (SCID) due to gamma chain deficiency (SCID-X1) [EFO:0005555]. Mutations in genes encoding the common gamma chain protein, IL2RG (shared by IL2,IL4,IL7,IL9,IL16 and IL21 receptors) results in a non-functional gamma chain, which in turn results in defective interleukin signalling, minimal or ascent T- and NK cells and non-functional B-cells. Characterized by severe and recurrent infections, it is associated with diarrhea and failure to thrive.; Associated with a variety of autoimmune diseases [EFO:0005140] such as allergic asthma, rhinitis, conjunctivitis, and dermatitis.
PDB structures: 3BPL, 1IAR
Evidence: physical interaction evidence used in manual assertion (ECO:0000353); intact:EBI-1644864
References: PMID 35163035, PMID 29416367, PMID 33088684, PMID 32139893, PMID 33062619, PMID 22098734, PMID 18243101, PMID 23103943

Complex: Interleukin-4 receptor-ligand type-1 complex
Complex Portal accession: CPX-8834
Also called: IL-4 receptor complex; IL-4RA-IL-2RG complex

Transmembrane complex formed on the binding of an extracellular interleukin-4 (IL4) to either a type-1 IL4 receptor composed of IL4R and IL2RG or a type-2 IL4 receptor, composed of IL4R and IL13RA1 (CPX-624). Ligand binding results in the assembly of the complete complex, which induces signaling mediated principally through the IL4R chain and involves activation of the transcription factor, signal transducer and activator of transcription-6 (STAT6). IL4 binding to the type-1 IL4 receptor induces the phosphorylation of the Janus kinase, JAK1 associated with the IL4R chain and JAK3 associated with the IL2RG. JAK1/JAK3 subsequently phosphorylate IL4R itself, as well as STAT6, resulting in STAT6 translocation to the nucleus and transcription of IL4-responsive genes. IL4 mediated signalling through the IL4R generates immunity to helminthic infections and enables the inactivation of toxins. Expressed in neurons, IL4R plays a key role in modulating neuronal death through STAT6 activation during ischemic attacks. Stimulating microglial phagocytosis, IL4 enables efficient clearance of apoptotic neurons allowing for repair. Systemic administration of IL4 has been shown to reduce ischemic lesions and improves neurologic function after a stroke.

Properties: Comprised of a short high-affinity hematopoietin receptor chain, IL4R and a common chain of either IL2RG or IL13RA1. IL4 signalling is dependent on the heterodimerization of IL4R with either IL2RG or IL13RA1. A polymorphism in human IL4 (Tyr124Asp) results in inability to bind to IL2RG and thereby IL4 signalling.

Gene Ontology: positive regulation of leukocyte differentiation (GO:1902107); JAK-STAT cascade (GO:0007259); transmembrane receptor protein tyrosine kinase activity (GO:0004714); interleukin-4 receptor activity (GO:0004913); interleukin-4-mediated signaling pathway (GO:0035771); positive regulation of tyrosine phosphorylation of STAT protein (GO:0042531); protein tyrosine kinase activity (GO:0004713); interleukin-4 receptor complex (GO:0016516)